# ASXL2 (ASXL transcriptional regulator 2)

Organism: Homo sapiens
Source: CollecTRI2
Regulator class: other regulator or complex
Content: signed links from curated resources and from text mining of abstracts (ExTRI2); counts in brackets are statements of an increase or a decrease

Activated targets (1):
- TET2 (tet methylcytosine dioxygenase 2): SIGNOR (2 up, 0 down); PMID 28516957
